DNA adenine (cpd11755) in ModelSEED biochemistry

formula C20H26N5O16P3R2, charge -4, mass 688.0

KEGG C00821

Formed in:
- DNA 4,6-diamino-5-formamidopyrimidine <=> H2O + H+ + DNA adenine (rxn06284, EC 4.3.2.4)
- dATP + Depurinated DNA <=> Deoxyribose triphosphate + DNA adenine (rxn11580, EC 2.6.99.1)
Consumed in:
- S-Adenosyl-L-methionine + DNA adenine <=> S-Adenosyl-homocysteine + H+ + DNA 6-methylaminopurine (rxn06285, EC 2.1.1.72)